3-Isochromanone (cpd04863) in ModelSEED biochemistry

formula C9H8O2, charge 0, mass 148.0; SMILES O=C1Cc2ccccc2CO1; InChIKey ILHLUZUMRJQEAH-UHFFFAOYSA-N

Synonyms: 1,4-Dihydro-3H-2-benzopyran-3-one

KEGG C07728; MetaCyc ISOCHROMANONE

Formed in:
- 2 NADH + O2 + 2 2-Indanone => 2 NAD + 2 H+ + 2 3-Isochromanone (rxn03737, EC 1.14.12.-)
- 2 NADPH + O2 + 2 2-Indanone => 2 NADP + 2 H+ + 2 3-Isochromanone (rxn03738, EC 1.14.12.-)
Consumed in:
- 3-Isochromanone => CO2 + Styrene (rxn03828)
- 3-Isochromanone => CO2 (rxn06931)
- 3-Isochromanone => Catechol (rxn07610)